Pathway: L-tryptophan biosynthesis
Organism: Campylobacter concisus (strain 13826)

Class: Amino-acid biosynthesis

Sub-pathway: L-tryptophan from chorismate
Step 4 of 5: Indole-3-glycerol phosphate synthase, gene trpC (Ccon26_08630), UniProt A8Z6K1, EC 4.1.1.48
  1-(2-carboxyphenylamino)-1-deoxy-D-ribulose 5-phosphate + H(+) = (1S,2R)-1-C-(indol-3-yl)glycerol 3-phosphate + CO2 + H2O [RHEA:23476]
  Evidence for the pathway: by sequence model
